Organism: Homo sapiens
Source: CORUM
Cell line: pancreas
Purification: electrophoretic mobility supershift assay
Reference: PMID 11562365

Subunits (2):
- PTF1A (pancreas associated transcription factor 1a): Pancreas transcription factor 1 subunit alpha
- TCF12 (transcription factor 12): Transcription factor 12

Complex: PTF1-bHLH complex
PTF1, containing P48 and a form of HEB, can bind to and mediate the acinar activity of the A element of the ELA1 gene enhancer.
Functions: DNA binding; nucleus; regulation of DNA-templated transcription; pancreas development; regulation of RNA biosynthetic process
